EC 1.14.18.11: plant 4alpha-monomethylsterol monooxygenase

Reaction catalysed:
- 24-methylidenelophenol + 6 Fe(II)-[cytochrome b5] + 3 O2 + 5 H(+) = 4alpha-carboxy-ergosta-7,24(24(1))-dien-3beta-ol + 6 Fe(III)-[cytochrome b5] + 4 H2O
Comments:
- This plant enzyme catalyzes a step in the biosynthesis of sterols.
- It acts on the methyl group of the 4alpha-methylated intermediates 24-ethylidenelophenol and 24-methylidenelophenol and catalyzes three successive oxidations, turning it into a carboxyl group.
- The carboxylate is subsequently removed by EC 1.1.1.418.
- Unlike the fungal/animal enzyme EC 1.14.18.9, this enzyme is not able to act on 4,4-dimethylated substrates.
- That activity, which occurs earlier in the pathway, is performed in plants by a second enzyme, EC 1.14.18.10.
Class: Oxidoreductases (EC 1.-.-.-) > Acting on paired donors, with incorporation or reduction of molecular oxygen. The oxygen incorporated need not be derived from O2 (EC 1.14.-.-) > With another compound as one donor, and incorporation of one atom of oxygen (EC 1.14.18.-)
Rhea reactions: 24-methylidenelophenol + 6 Fe(II)-[cytochrome b5] + 3 O2 + 5 H(+) = 4alpha-carboxy-ergosta-7,24(24(1))-dien-3beta-ol + 6 Fe(III)-[cytochrome b5] + 4 H2O (RHEA:58868)
Cofactors recorded on its proteins: Fe cation (3)

Swiss-Prot proteins (3 in 1 organisms):
- Arabidopsis thaliana (Mouse-ear cress): SMO1-3 (F4JLZ6), SMO2-1 (Q9ZW22), SMO2-2 (Q8VWZ8)
